Organism: Homo sapiens
EC: 1.2.1.28, 1.2.1.3, 1.2.1.36, 1.7.1.-
Location: Mitochondrion matrix
General function: Involved in oxidoreductase activity
Specific function: ALDHs play a major role in the detoxification of alcohol-derived acetaldehyde. They are involved in the metabolism of corticosteroids, biogenic amines, neurotransmitters, and lipid peroxidation.
Domains: Aldedh (PF00171)

Reactions:
An aldehyde + NAD+Water = a carboxylate + NADH (experimental data)
reaction R00264 (experimental data)
Aldehyde + NAD+Water = Fatty acid + NADH+Hydrogen Ion (experimental data; R00631)
reaction R00710 (experimental data)
reaction R00711 (experimental data)
reaction R00904 (experimental data)
reaction R01752 (experimental data)
reaction R01986 (experimental data)
reaction R02549 (experimental data)
reaction R02678 (experimental data)
reaction R02940 (experimental data)
reaction R02957 (experimental data)
reaction R03283 (experimental data)
reaction R03869 (experimental data)
reaction R04065 (experimental data)
reaction R04506 (experimental data)
reaction R04903 (experimental data)
reaction R05050 (experimental data)
reaction R05237 (experimental data)
reaction R05238 (experimental data)
reaction R05286 (experimental data)
reaction R06366 (experimental data)

Pathways:
Arginine and proline metabolism (map00330); Ascorbate and aldarate metabolism (map00053); beta-Alanine metabolism (map00410); Disulfiram Action Pathway (SMP00429); Ethanol Degradation (SMP00449); ethanol degradation; fatty acid metabolism; Glycerolipid metabolism (map00561); Glycolysis / Gluconeogenesis (map00010); Histidine metabolism (map00340); Lysine degradation (map00310); Pentose and glucuronate interconversions (map00040); Propanoate metabolism (map00640); Pyruvate metabolism (map00620); Tryptophan metabolism (map00380); Valine, leucine and isoleucine degradation (map00280)

Associated metabolites:
NAD; NADH; Acetic acid; beta-Alanine; gamma-Aminobutyric acid; Glyceric acid; Indoleacetic acid; Methylmalonic acid; NADP; NADPH; 5-Hydroxyindoleacetic acid; Acetaldehyde; 4-Aminobutyraldehyde; 4-Trimethylammoniobutanoic acid; Indoleacetaldehyde; 4-Trimethylammoniobutanal; Imidazoleacetic acid; Water; (S)-Methylmalonic acid semialdehyde; Perillyl aldehyde; 4-Acetamidobutanoic acid; Imidazole-4-acetaldehyde; 5-Hydroxyindoleacetaldehyde; N4-Acetylaminobutanal; Perillic acid; D-Glucurono-6,3-lactone; 2-Propyn-1-al; Propynoic acid; 3-Butyn-1-al; 3a,7a-Dihydroxy-5b-cholestan-26-al; Propyl alcohol; 1-Butanol; Isobutanol; 1-Pentanol; 1-Hexanol; Isopropyl alcohol; 2,5-Dioxopentanoate; Oxoglutaric acid; Hydrogen Ion; 3-Aminopropionaldehyde; Glyceraldehyde; Glucaric acid; trans-3-Chloroallyl aldehyde; trans-3-Chloroacrylic acid; cis-3-Chloroallyl aldehyde; cis-3-Chloroacrylic acid; Chloroacetaldehyde; Chloroacetic acid

Gene Ontology:
Biological process: carbohydrate metabolic process; ethanol catabolic process
Cellular component: nucleus; mitochondrion; mitochondrial matrix
Function: oxidoreductase activity; catalytic activity
Molecular function: aldehyde dehydrogenase (NAD) activity
Process: metabolic process; oxidation reduction

References:
PMID 14702039, PMID 15489334, PMID 15164053, PMID 2061311, PMID 8244338

Protein: Aldehyde dehydrogenase X, mitochondrial (gene ALDH1B1, UniProt P30837, HMDBP00297, locus 9p11.1); also called Aldehyde dehydrogenase 5, Aldehyde dehydrogenase family 1 member B1